Oxidative phosphorylation in Amia calva (Bowfin)

Class: Energy metabolism

Member: Cytochrome c oxidase subunit 1, gene mt-co1, UniProt P29643, EC 7.1.1.9
  4 Fe(II)-[cytochrome c] + O2 + 8 H(+)(in) => 4 Fe(III)-[cytochrome c] + 2 H2O + 4 H(+)(out) [RHEA:11436]
  Cofactors: heme, Cu cation
  Location: Mitochondrion inner membrane; Multi-pass membrane protein
  Evidence for the pathway: by similarity
